Ligand: SNCA
Organism: Homo sapiens
Protein name: Alpha-synuclein

Receptors in cell-cell communication lists:
LAG3 (Lymphocyte activation gene 3 protein): listed by ConnectomeDB2025, LIANA consensus, connectomeDB2020; secreted ligand; PMID 27708076
APLP1 (Amyloid beta precursor like protein 1): listed by ConnectomeDB2025; inferred from the human pair; PMID 38821932